Pathway figure: Carcinogenesis and Reactive Oxygen Species Signaling: Interaction of the NADPH Oxidase NOX1–5 and Superoxide Dismutase 1–3 Signal Transduction Pathways
Paper: Carcinogenesis and Reactive Oxygen Species Signaling: Interaction of the NADPH Oxidase NOX1–5 and Superoxide Dismutase 1–3 Signal Transduction Pathways. Alessia Parascandolo, et al. Antioxid Redox Signal. 2019 Jan 20;30(3):443-486. PMC6393772, F2
Text mining of the figure suggests these Homo sapiens genes: NOX1, PDPK1, RHO, NOXO1, LIMK1

Caption: RAS induces the proliferation and migration of cancer cells via NOX1. (A) The RAS-p38MAPK signaling pathway induces PKCδ phosphorylation at Thr505, which causes consequent PKCδ-NOXO1 dimerization and phosphorylation of NOXO1 at Ser348 and Ser379. NADPH oxidase NOX1 produces O2•− thereby stimulating cancer cell migration. (B) RAS-ERK1/2 induced NOXO1 activation and increased O2•−-stimulated signaling downstream to the RHO-ROCK-LIMK1 pathway that then inhibits cofilin by phosphorylation at Ser3 and consequently impacts actin depolymerization. H2O2 produced after activation of NOXO1 may inactivate phosphotyrosine phosphatase LMW-PTP. Consequent increased expression of p190 RHO GAP enhances GTP removal from RHO small GTPase downregulating the downstream ROCK-LIMK1 pathway. (C) RAS-induced signaling through IKKα-NFκB induces local cancer cell migration by MMP activation and ECM degradation. (D) Migration is also stimulated by arachidonic acid and 12-lipoxygenase-induced PKCδ signaling that activates NOXO1 and increases O2•− production. ECM, extracellular matrix; GAP, small GTPase activator protein; IKKα, inhibitor of nuclear factor kappa-B kinase subunit α; LIMK, LIM kinase; LMW-PTP, low-molecular-weight phosphotyrosine phosphatase; MMP, matrix metalloproteinase; NFκB, nuclear factor kappa-light-chain-enhancer of activated B cells; PTP, protein tyrosine phosphatase; ROCK, RHO-associated, coiled-coil-containing protein kinase.
